Tetrahydrofolate interconversion in Prochlorococcus marinus (strain NATL1A)

Class: One-carbon metabolism

Member: Bifunctional protein FolD, gene folD (NATL1_15161), UniProt A2C3L3, EC 1.5.1.5, 3.5.4.9
  (6R)-5,10-methylene-5,6,7,8-tetrahydrofolate + NADP(+) = (6R)-5,10-methenyltetrahydrofolate + NADPH [RHEA:22812]
  (6R)-5,10-methenyltetrahydrofolate + H2O = (6R)-10-formyltetrahydrofolate + H(+) [RHEA:23700]
  Evidence for the pathway: by sequence model
Member: Serine hydroxymethyltransferase, gene glyA (NATL1_03361), UniProt A2C090, EC 2.1.2.1
  (6R)-5,10-methylene-5,6,7,8-tetrahydrofolate + glycine + H2O = (6S)-5,6,7,8-tetrahydrofolate + L-serine [RHEA:15481]
  Cofactors: pyridoxal 5'-phosphate
  Location: Cytoplasm
  Function: Catalyzes the reversible interconversion of serine and glycine with tetrahydrofolate (THF) serving as the one-carbon carrier. This reaction serves as the major source of one-carbon groups required for the biosynthesis of purines, thymidylate, methionine, and other important biomolecules. Also exhibits THF-independent aldolase activity toward beta-hydroxyamino acids, producing glycine and aldehydes, via a retro-aldol mechanism.
  Evidence for the pathway: by sequence model
